Pathway: Phytotoxin biosynthesis
Organism: Aspergillus nidulans (strain FGSC A4 / ATCC 38163 / CBS 112.46 / NRRL 194 / M139) (Emericella nidulans)

Class: Phytotoxin biosynthesis

Member: Adenylate-forming reductase cicB, gene cicB, UniProt A0A1U8QW91, EC 1.2.1.-
  Function: Adenylate-forming reductase; part of the gene cluster that mediates the biosynthesis of cichorine and its derivatives 8-methoxycichorine, 8-epi-methoxycichorine, N-(4'-carboxybutyl) cichorine, isoleucylcichorine and leucylcichorine; phytotoxins active against knapweed, corn, and soybeans (PubMed:24244835, PubMed:39964146). Within the pathway, cicB is involved in the conversion of 3-methylorsellinate into nidulol, probably by catalyzing the C-8 reduction step (Probable). The first step in the pathway is performed by the non-reducing polyketide synthase cicF that condenses one acetyl-CoA starter unit with 3 malonyl-CoA units. CicF also catalyzes one methylation step to produce 3-methylorsellinate. 3-methylorsellinate is then converted to nidulol via C-8 reduction, C-1 oxidation and O-methylation at C-6 catalyzed by three tailoring enzymes including the reductase cicB, the cytochrome P450 monooxygenase cicH, and the O-methyl transferase cicE. The oxidoreductase cicC acts downstream with still unidentified enzymes to further convert nidulol into cichorin and its derivatives. For the biosynthesis of isoleucylcichorine and leucylcichorine, one molecule of isoleucine or leucine can attack the aldehyde group of nidulol which results in the formation of Schiff base intermediates, followed by an aldamine condensation to form isoleucylcichorine and leucylcichorine, respectively (Probable).
  Evidence for the pathway: experimental (PMID:24244835)
Member: Oxidoreductase cicC, gene cicC, UniProt A0A1U8QYA8, EC 1.1.-.-
  Cofactors: FAD
  Function: Oxidoreductase; part of the gene cluster that mediates the biosynthesis of cichorine and its derivatives 8-methoxycichorine, 8-epi-methoxycichorine, N-(4'-carboxybutyl) cichorine, isoleucylcichorine and leucylcichorine; phytotoxins active against knapweed, corn, and soybeans (PubMed:24244835, PubMed:39964146). Within the pathway, cicC is involved in the late steps that convert nidulol into cichorine and its derivatives, including isoleucylcichorine and leucylcichorine (Probable). The first step in the pathway is performed by the non-reducing polyketide synthase cicF that condenses one acetyl-CoA starter unit with 3 malonyl-CoA units. CicF also catalyzes one methylation step to produce 3-methylorsellinate. 3-methylorsellinate is then converted to nidulol via C-8 reduction, C-1 oxidation and O-methylation at C-6 catalyzed by three tailoring enzymes including the reductase cicB, the cytochrome P450 monooxygenase cicH, and the O-methyl transferase cicE. The oxidoreductase cicC acts downstream with still unidentified enzymes to further convert nidulol into cichorin and its derivatives. For the biosynthesis of isoleucylcichorine and leucylcichorine, one molecule of isoleucine or leucine can attack the aldehyde group of nidulol which results in the formation of Schiff base intermediates, followed by an aldamine condensation to form isoleucylcichorine and leucylcichorine, respectively (Probable).
  Evidence for the pathway: experimental (PMID:24244835)
Member: O-methyltransferase cicE, gene cicE, UniProt A0A1U8QH20, EC 2.1.1.-
  Function: O-methyltransferase; part of the gene cluster that mediates the biosynthesis of cichorine and its derivatives 8-methoxycichorine, 8-epi-methoxycichorine, N-(4'-carboxybutyl) cichorine, isoleucylcichorine and leucylcichorine; phytotoxins active against knapweed, corn, and soybeans (PubMed:24244835, PubMed:39964146). Within the pathway, cicE is involved in the conversion of 3-methylorsellinate into nidulol, probably by catalyzing the O-methylation step at C-6 (Probable). The first step in the pathway is performed by the non-reducing polyketide synthase cicF that condenses one acetyl-CoA starter unit with 3 malonyl-CoA units. CicF also catalyzes one methylation step to produce 3-methylorsellinate. 3-methylorsellinate is then converted to nidulol via C-8 reduction, C-1 oxidation and O-methylation at C-6 catalyzed by three tailoring enzymes including the reductase cicB, the cytochrome P450 monooxygenase cicH, and the O-methyl transferase cicE. The oxidoreductase cicC acts downstream with still unidentified enzymes to further convert nidulol into cichorin and its derivatives. For the biosynthesis of isoleucylcichorine and leucylcichorine, one molecule of isoleucine or leucine can attack the aldehyde group of nidulol which results in the formation of Schiff base intermediates, followed by an aldamine condensation to form isoleucylcichorine and leucylcichorine, respectively (Probable).
  Evidence for the pathway: experimental (PMID:24244835)
Member: Non-reducing polyketide synthase cicF, gene cicF, UniProt Q5AZ32, EC 2.3.1.-
  3 malonyl-CoA + acetyl-CoA + S-adenosyl-L-methionine + H(+) => 3-methylorsellinate + S-adenosyl-L-homocysteine + 3 CO2 + 4 CoA [RHEA:64500] PMID:22510154
  Cofactors: pantetheine 4'-phosphate
  Evidence for the pathway: experimental (PMID:22510154, PMID:24244835, PMID:30708999)
Member: Cytochrome P450 monooxygenase cicH, gene cicH, UniProt C8V0D4, EC 1.-.-.-
  Cofactors: heme
  Location: Membrane; Single-pass membrane protein
  Function: Cytochrome P450 monooxygenase; part of the gene cluster that mediates the biosynthesis of cichorine and its derivatives 8-methoxycichorine, 8-epi-methoxycichorine, N-(4'-carboxybutyl) cichorine, isoleucylcichorine and leucylcichorine; phytotoxins active against knapweed, corn, and soybeans (PubMed:24244835, PubMed:39964146). Within the pathway, cicH is involved in the conversion of 3-methylorsellinate into nidulol, probably by catalyzing the C-1 oxidation step (Probable). The first step in the pathway is performed by the non-reducing polyketide synthase cicF that condenses one acetyl-CoA starter unit with 3 malonyl-CoA units. CicF also catalyzes one methylation step to produce 3-methylorsellinate. 3-methylorsellinate is then converted to nidulol via C-8 reduction, C-1 oxidation and O-methylation at C-6 catalyzed by three tailoring enzymes including the reductase cicB, the cytochrome P450 monooxygenase cicH, and the O-methyl transferase cicE. The oxidoreductase cicC acts downstream with still unidentified enzymes to further convert nidulol into cichorin and its derivatives. For the biosynthesis of isoleucylcichorine and leucylcichorine, one molecule of isoleucine or leucine can attack the aldehyde group of nidulol which results in the formation of Schiff base intermediates, followed by an aldamine condensation to form isoleucylcichorine and leucylcichorine, respectively (Probable).
  Evidence for the pathway: experimental (PMID:24244835)
